Compactin diol lactone
KEGG compound C14183
Also called: ML-236A

## Properties
  Formula: C18H26O4
  Exact mass: 306.1831
  Mol weight: 306.40

## Cross-references
  CAS: 58889-19-3
  PubChem: 7846993
  ChEBI: 182909 34652
  KNApSAcK: C00018116
  J-GLOBAL: J386.672F
